PNKP: pathway-derived functional interactions
Reactome functional interaction network. Organism: Homo sapiens.

PNKP is acted on by [expression control] YY1.
PNKP is functionally linked, without direction, to [same complex, shared input] DCLRE1C, LIG3, LIG4, NEIL1, POLB, POLM, PRKDC, XRCC1, XRCC4, XRCC5, XRCC6.